Organism: Novosphingobium aromaticivorans (strain ATCC 700278 / DSM 12444 / CCUG 56034 / CIP 105152 / NBRC 16084 / F199)

Sub-pathway: UDP from UMP (UMPK route)
Step 1 of 1: Uridylate kinase, gene pyrH (Saro_1371), UniProt Q2G8K8, EC 2.7.4.22
  UMP + ATP = UDP + ADP [RHEA:24400]
  Regulation: Inhibited by UTP.
  Location: Cytoplasm
  Evidence for the pathway: by sequence model

Sub-pathway: CTP from UDP
Step 2 of 2: CTP synthase, gene pyrG (Saro_2017), UniProt Q2G6R7, EC 6.3.4.2
  UTP + L-glutamine + ATP + H2O = CTP + L-glutamate + ADP + phosphate + 2 H(+) [RHEA:26426]
  L-glutamine + H2O = L-glutamate + NH4(+) [RHEA:15889]
  UTP + NH4(+) + ATP = CTP + ADP + phosphate + 2 H(+) [RHEA:16597]
  Regulation: Allosterically activated by GTP, when glutamine is the substrate; GTP has no effect on the reaction when ammonia is the substrate. The allosteric effector GTP functions by stabilizing the protein conformation that binds the tetrahedral intermediate(s) formed during glutamine hydrolysis. Inhibited by the product CTP, via allosteric rather than competitive inhibition.
  Evidence for the pathway: by sequence model

Pathway: CTP biosynthesis via de novo pathway (pyrimidine metabolism) in Novosphingobium aromaticivorans (strain ATCC 700278 / DSM 12444 / CCUG 56034 / CIP 105152 / NBRC 16084 / F199).
